References for The Modifier of Hyperactive ACD6 (MHA1) Family (TC 8.A.234)

Chen, J., L. Li, J.H. Kim, B. Neuhäuser, M. Wang, M. Thelen, R. Hilleary, Y. Chi, L. Wei, K. Venkataramani, M. Exposito-Alonso, C. Liu, J. Keck, A.C. Barragan, R. Schwab, U. Lutz, Z.M. Pei, S.Y. He, U. Ludewig, D. Weigel, and W. Zhu. (2023). Small proteins modulate ion-channel-like ACD6 to regulate immunity in Arabidopsis thaliana. Mol. Cell. [Epub: Ahead of Print]